Calcium
Felis catus, Comparative Toxicogenomics Database, MeSH D002118

Calcium results in increased phosphorylation of protein:
- MYL9 (PMID 11245615)

Interactions in context:
- chelerythrine inhibits the reaction [Calcium results in increased phosphorylation of MYL9 protein] (PMID 11245615)
- Propranolol inhibits the reaction [Calcium results in increased phosphorylation of MYL9 protein] (PMID 11245615)
- tricyclodecane-9-yl-xanthogenate inhibits the reaction [Calcium results in increased phosphorylation of MYL9 protein] (PMID 11245615)
- PRKCE protein affects the susceptibility to Calcium (PMID 11245615)
